MNXR116668: double-stranded uracil-DNA glycosylase

Reaction: a DNA containing a mismatch (MNXM11424) + H2O (WATER) = uracil (MNXM1368456) + an apyrimidinic site in DNA (MNXM728957)
Not balanced or not checked.
Compounds:
- a DNA containing a mismatch (MNXM11424; metacycM:DNA-with-mismatch)
- H2O (WATER; mnx:WATER), H2O, charge 0, SMILES [H]O[H]
- uracil (MNXM1368456; chebi:17568), C4H4N2O2, charge 0, SMILES O=C1C=CNC(=O)N1
- an apyrimidinic site in DNA (MNXM728957; metacycM:DNA-containing-a-Apyrimidinic-Sites), C5H8O10P2*2, charge -2, SMILES [*]OP(=O)([O-])OC[C@H]1O[C@@H](O)C[C@@H]1OP(=O)([O-])O[*]
EC numbers: 3.2.2.28 (double-stranded uracil-DNA glycosylase)

The same reaction in each source database:
- MetaCyc RXN-11048: a DNA containing a mismatch + H2O => an apyrimidinic site in DNA + uracil
